mir-1
Signalling relations curated in SPIKE. Organism: Homo sapiens.

Family with members: MIR1-1, MIR1-2
Downstream: mir-1 inhibits (-) XPO6 [Ambs 2008, PMID 18676839]
Downstream: mir-1 inhibits (-) HAND2 [Zhao 2005, PMID 15951802]
Downstream: mir-1 inhibits (-) IRX5 [Zhao 2007, PMID 17397913]
Downstream: mir-1 inhibits (-) HCN4 [Luo 2008, PMID 18458081]
Downstream: mir-1 inhibits (-) BDNF [Lewis 2003, PMID 14697198]
Downstream: mir-1 inhibits (-) HCN2 [Luo 2008, PMID 18458081]
Downstream: mir-1 inhibits (-) G6PD [Lewis 2003, PMID 14697198]